Probable transaldolase (gene TAL, UniProt A6LG93, HMDBP12830)

Organism: Parabacteroides distasonis ATCC 8503
EC: 2.2.1.2
Specific function: Transaldolase is important for the balance of metabolites in the pentose-phosphate pathway.
Domains: Transaldolase (PF00923)

Associated metabolites
D-Erythrose

Pathways
Biosynthesis of amino acids (map01230); Biosynthesis of secondary metabolites (map01110); Carbon metabolism (map01200); Microbial metabolism in diverse environments (map01120); pentose phosphate pathway

Gene Ontology
Biological process: pentose-phosphate shunt; carbohydrate metabolic process
Cellular component: cytoplasm
Molecular function: sedoheptulose-7-phosphate:D-glyceraldehyde-3-phosphate glyceronetransferase activity; aldehyde-lyase activity

References
PMID 17579514